L-proline degradation I

Organism: Arabidopsis thaliana
Source: AraCyc PMN 17

Identifier: PROUT-PWY
Pathway class: L-proline Degradation
Linked pathways: L-glutamate -> L-glutamate degradation I
References: PMID 6305659, 7592417, 8572700, 8645272, 8971722, 10715000

Summary:
Supporting evidence for this pathway in Arabidopsis thaliana col: This pathway is on the list of Common Viridiplantae Pathways (CVP) generated for the COMET project, which includes pathways that are thought to be present in all or most Viridiplantae species including algae. All UPP pathways are automatically imported into databases regardless of Pathologic predictions. Summary from MetaCyc: L-proline can be catabolized to L-glutamate by the action of two enzymatic activities: EC 1.5.5.2 (PDH) (sometimes referred to as proline oxidase) and EC 1.2.1.88 (previously known as Δ-pyrroline-5-carboxylate dehydrogenase, or P5CDH). Whereas in eukaryotes PDH and P5CDH are encoded by two different genes, in most bacteria, including enteric bacteria [PMID 6270100, 6270101], Rhodobacter capsulatus [PMID 7592417], Bradyrhizobium japonicum [PMID 8572700], Photobacterium leiognathi [PMID 8645272], Agrobacterium tumefaciens [PMID 8971722], and Sinorhizobium meliloti [PMID 10715000], both steps are catalyzed by a single polypeptide encoded by the putA gene. The enzyme is highly conserved among different microorganisms, but its genetic organization and control of expression are highly divergent [PMID 10715000]. Saccharomyces cerevisiae is able to utilize proline as a sole nitrogen source. L-proline is catabolized within the mitochondrial matrix. Since both enzymes are encoded in the nucleus and synthesized in the cytoplasm, they are imported into the mitochondria before they become active [PMID 387737, 6358862]. L-proline can serve as a total source of carbon and energy or of nitrogen for Escherichia coli. In the two steps (both of which are catalyzed by a product of putA) shown here, proline is converted to L-glutamate, which is further degraded to 2-oxoglutarate, an intermediate of the TCA cycle I (prokaryotic). Curiously, L-glutamate, the product of L-proline degradation, cannot itself serve as a total source of carbon and energy for Escherichia coli because L-glutamate transport supplies exogenous L-glutamate at an inadequate rate. The pathway is shown here in three steps because L-glutamate 5-semialdehyde is an intermediate between (S)-1-pyrroline-5-carboxylate and L-glutamate. The hydrolysis of (S)-1-pyrroline-5-carboxylate to L-glutamate 5-semialdehyde occurs spontaneously. In addition to serving as a building block of proteins, L-proline acts as an osmotic protectant. Consistent with this role, high osmolarity inhibits L-proline degradation.

Reaction steps:
1. an electron-transfer quinone + L-proline [in] => an electron-transfer quinol + H+ [in] + (S)-1-pyrroline-5-carboxylate [in] (EC 1.5.5.2; RXN-14903)
   enzyme: proline dehydrogenase, encoded by AT5G38710; evidence: PMID 20403182. Note: Arabidopsis has two functional genes encoding proline dehydrogenase - POX1 and POX2 [PMID 20403182]. The two proteins have non-redundant, although partially overlapping physiological functions. Proline dehydrogenase 1 appears to be the dominant isoform under most conditions and in most tissues, while proline dehydrogenase 2 is specifically upregulated during salt stress (when POX1 is repressed) [PMID 20403182]. proline dehydrogenase 2 is expressed in the vascular tissue and in the abscission zone of petals, sepals, stamina, pistils and siliques. It is Down-regulated by high succrose and up-regulated by L-proline and drought. When expressed in yeast the protein rescued the Pro metabolism defect of a Δput1 mutant strain [PMID 20403182].
   enzyme: proline dehydrogenase, encoded by AT3G30775; evidence: PMID 8776899. Note: The gene expression was repressed under dehydrated conditions, whereas induced after the plant was rehydrated.
2. H+ + H2O + (S)-1-pyrroline-5-carboxylate <=> L-glutamate 5-semialdehyde (SPONTPRO-RXN; spontaneous)
3. L-glutamate 5-semialdehyde + H2O + NAD+ => L-glutamate + NADH + 2 H+ (EC 1.2.1.88; RXN-14116)
   enzyme: 1-pyrroline-5-carboxylate dehydrogenase, encoded by AT5G62530; located in mitochondrion; evidence: PMID 11532180, 15548746

Genes (3): AT5G38710, ERD5, ALDH12A1
